Signed pathway graph from BioCarta. Organism: Homo sapiens.

- GTP activates or gives rise to (+) HRAS; GDP
- HRAS activates or gives rise to (+) RAF1; HRAS; GDP
- RAF1 activates or gives rise to (+) MAP2K1
- MAP2K1 activates or gives rise to (+) MAPK3
- PIP2 activates or gives rise to (+) IP3; DAG
- IP3 activates or gives rise to (+) PKC; Ca2+
- Ca2+ activates or gives rise to (+) PLA2G4A
- F2 0-0 activates or gives rise to (+) PAR1/PAR4/G-alpha-I/G-beta/G-gamma
- PAR1/PAR4/G-alpha-I/G-beta/G-gamma activates or gives rise to (+) GDP; PLCB1
- PLCB1 activates or gives rise to (+) DAG
- DAG activates or gives rise to (+) PKC
- TBXAS1 activates or gives rise to (+) Thromboxin A2
- aspirin activates or gives rise to (+) PTGS1
- PTGS1 activates or gives rise to (+) PGG2
- MAPK1 activates or gives rise to (+) MAPK1; MAPK3; PLA2G4A
- MAPK3 activates or gives rise to (+) MAPK1; PLA2G4A
- PLA2G4A activates or gives rise to (+) Arachidonate
- Arachidonate activates or gives rise to (+) PGG2
- PGG2 activates or gives rise to (+) Thromboxin A2
- Thromboxin A2 activates or gives rise to (+) Thromboxin A2
- Thromboxin A2 promotes (+) vasoconstriction (process)

Genes (11): F2, HRAS, MAP2K1, MAPK1, MAPK3, PLA2G4A, PLCB1, PRRT2, PTGS1, RAF1, TBXAS1

Pathway: aspirin blocks signaling pathway involved in platelet activation